Pathway figure: Integrins in Lens Development and Disease
Paper: Integrins in Lens Development and Disease. Janice Walker, et al. Exp Eye Res. ;88(2):216-225. PMC2698936, Figure 2
Possible Homo sapiens genes, matched automatically to the figure's text: IGF1R, SRC, GRB2

Caption: The great versatility of integrin receptors relies on their ability to form signaling complexes with many distinct signaling effectors. Possibly most important among these is the coordinate signaling between integrins and growth factor receptors. These signaling complexes are identified by co-immunoprecipitation of their component molecules. Modeled in this diagram is the α6 integrin signaling pathway activated as lens cells initiate their differentiation in the equatorial zone. This pathway involves transactivation of IGF-1R and ERK by α6 integrin. The activation of the IGF-1R leads to an ERK-dependent induction of Bcl-2 and IAP3.
